A biosynthetic gene cluster
Organism: Streptomyces lomondensis (NCBI taxon 68229)
Biosynthetic class: other
Locus: KP721214.1
Annotation: completeness unknown, quality questionable.

Genes, in cluster order
lomo17 (AKC91603.1; 336 aa, - strand): transcriptional regulator. predicted role: regulatory
lomo16 (AKC91604.1; 434 aa, - strand): aldehyde dehydrogenase. predicted role: biosynthetic, additional; domains Aldedh
lomo15 (AKC91605.1; 339 aa, - strand): phenazine antibiotic biosynthesis protein. predicted role: biosynthetic, additional; domain order AMP-binding
lomo14 (AKC91606.1; 313 aa, - strand): alcohol dehydrogenase. predicted role: biosynthetic, additional; domain order PKS_ER
lomo13 (AKC91607.1; 483 aa, + strand): transporter. predicted role: transport
lomo12 (AKC91608.1; 341 aa, - strand): transcriptional regulator. predicted role: regulatory
lomo11 (AKC91609.1; 272 aa, + strand): methyltransferase
lomo10 (AKC91610.1; 441 aa, + strand): FAD-binding monooxygenase. predicted role: biosynthetic, additional
lomo9 (AKC91611.1; 353 aa, + strand): acyl-CoA dehydrogenase. predicted role: biosynthetic, additional; domains Acyl-CoA_dh_1
lphzB (AKC91612.1; 159 aa, + strand): phenazine biosynthesis protein. predicted role: biosynthetic; domains phzB
lphzC (AKC91613.1; 367 aa, + strand): phenazine biosynthesis protein
lphzD (AKC91614.1; 110 aa, + strand): phenazine biosynthesis protein. predicted role: biosynthetic, additional
lphzE (AKC91615.1; 597 aa, + strand): 2-amino-2-deoxy-isochorismate synthase PhzE. predicted role: biosynthetic, additional
lphzF (AKC91616.1; 277 aa, + strand): 2,3-dihydro-3-hydroxyanthranilateisomerase
lphzG (AKC91617.1; 212 aa, + strand): FMN-dependent oxidase
lomo8 (AKC91618.1; 161 aa, + strand): flavin reductase. predicted role: biosynthetic, additional
lomo7 (AKC91619.1; 200 aa, + strand): quinone oxidoreductase
lomo6 (AKC91620.1; 397 aa, + strand): S-adenosylmethionine synthetase
lomo5 (AKC91621.1; 202 aa, + strand): putative hexokinase. predicted role: biosynthetic, additional
lomo4 (AKC91622.1; 305 aa, + strand): 5,10-methylenetetrahydrofolate reductase
lomo3 (AKC91623.1; 271 aa, + strand): 3-phosphoshikimate 1-carboxyvinyltransferase
lomo2 (AKC91624.1; 377 aa, + strand): chorismate synthase
lomo1 (AKC91625.1; 200 aa, + strand): shikimate kinase

References: PMID 26305803

This cluster makes lomofungin (MIBiG BGC0001302).

Compounds
lomofungin: C15H10N2O6, 314.0539 Da; SMILES COC(=O)C1=C2C(=C(C=C1)O)NC3=C(C(=CC(=O)C3=N2)O)C=O; bioactivity: antibacterial, antifungal, cytotoxic; database ids pubchem:5351222